Reaction: 2-Nitropropane + O2 <-> Acetone + Nitrite (SABIO-RK)

Aspergillus niger: nitronate monooxygenase (EC 1.13.12.16), gox (P13006). Source: Oxidation of anionic nitroalkanes by flavoenzymes, and participation of superoxide anion in the catalysis (PMID 6149727).
  - O2 + 2-Nitropropane => Nitrite + Acetone; cofactor FAD; pH 6.5, 30 °C; Vmax 1.43e-06 mol s^-1 g^-1, Km(2-Nitropropane) 0.0167 M, concentration(unknown compound) 0.16 mg/ml
Neurospora crassa: nitronate monooxygenase (EC 1.13.12.16).
  - 2-Nitropropane + O2 => Nitrite + Acetone; pH 6.5, 30 °C; kcat 6400 s^-1, Km(2-Nitropropane) 0.0031 M
  - O2 + 2-Nitropropane => Acetone + Nitrite; pH 8, 30 °C; kcat 160 s^-1, Km(2-Nitropropane) 0.033 M
Neurospora crassa: nitronate monooxygenase (EC 1.13.12.16), ncd-2 (Q01284). Source: Involvement of a flavosemiquinone in the enzymatic oxidation of nitroalkanes catalyzed by 2-nitropropane dioxygenase (PMID 15582992).
  - O2 + 2-Nitropropane => Nitrite + Acetone
  - 2-Nitropropane + O2 => Nitrite + Acetone
  - O2 + 2-Nitropropane => Acetone + Nitrite
  - 2-Nitropropane + O2 => Acetone + Nitrite; rate law Sequential; recombinant; pH 8, 30 °C; kcat/Km(O2) 6.4e+06 ± 1e+05 M^-1 s^-1, kcat 4 ± 0.1 s^-1, kcat/Km(2-Nitropropane) 250 ± 1 M^-1 s^-1, Km(O2) 0 to 2e-06 M, Ki(2-Nitropropane) 0.42 ± 0.002 M, Km(2-Nitropropane) 0.016 ± 0.001 M
Williopsis mrakii: nitronate monooxygenase (EC 1.13.12.16), Q12723. Source: Oxidation of anionic nitroalkanes by flavoenzymes, and participation of superoxide anion in the catalysis (PMID 6149727).
  - O2 + 2-Nitropropane => Acetone + Nitrite; cofactor Riboflavin-5-phosphate; pH 6.5, 30 °C; Km(2-Nitropropane) 0.00161 M, Vmax 0.006817 mol s^-1 g^-1, concentration(unknown compound) 0.0003 mg/ml